A human signalling or metabolic network element (an asterisk marks a variant)

Definition:
Ca2+(extracellular) -- SNCA* -> Ca2+ -- MCU -> Ca2+(mito) -- MPTP -> CYCS == APAF1 -> CASP9 -> CASP3

Steps:
(1) Ca2+(extracellular) (Calcium cation) is converted or moved to Ca2+ (Calcium cation) by SNCA*.
(2) Ca2+ is converted or moved to Ca2+(mito) (Calcium cation) by MCU.
(3) Ca2+(mito) binds MPTP (VDAC1, VDAC2, VDAC3, SLC25A4, SLC25A5, SLC25A6, SLC25A31).
(4) MPTP leads to CYCS.
(5) CYCS forms a complex with APAF1.
(6) APAF1 activates CASP9.
(7) CASP9 activates CASP3.

Variants:
  6622v1 (SNCA*)  SNCA mutation

Metabolites:
  Calcium cation (C00076)
  Calcium cation (C00076)
  Calcium cation (C00076)

Genes:
  SNCA; synuclein alpha (GeneID 6622)
  MCU; mitochondrial calcium uniporter (GeneID 90550)
  VDAC1; voltage dependent anion channel 1 (GeneID 7416)
  VDAC2; voltage dependent anion channel 2 (GeneID 7417)
  VDAC3; voltage dependent anion channel 3 (GeneID 7419)
  SLC25A4; solute carrier family 25 member 4 (GeneID 291)
  SLC25A5; solute carrier family 25 member 5 (GeneID 292)
  SLC25A6; solute carrier family 25 member 6 (GeneID 293)
  SLC25A31; solute carrier family 25 member 31 (GeneID 83447)
  CYCS; cytochrome c, somatic (GeneID 54205)
  APAF1; apoptotic peptidase activating factor 1 (GeneID 317)
  CASP9; caspase 9 (GeneID 842)
  CASP3; caspase 3 (GeneID 836)

This network is Mutation-caused aberrant SNCA to VGCC-Ca2+ -apoptotic pathway.
KEGG network element N01031, Homo sapiens
Type: Variant

Network maps:
  Parkinson disease (nt06463)
  Pathways of neurodegeneration (nt06466)

Pathways:
  Parkinson disease (hsa05012)

Diseases:
  Parkinson disease (H00057)

References:
  Bezprozvanny I. Calcium signaling and neurodegenerative diseases. Trends Mol Med 15:89-100 (2009) doi:10.1016/j.molmed.2009.01.001
  Zaichick SV et al. The role of Ca(2+) signaling in Parkinson's disease. Dis Model Mech 10:519-535 (2017) doi:10.1242/dmm.028738
  Cali T et al. Calcium signaling in Parkinson's disease. Cell Tissue Res 357:439-54 (2014) doi:10.1007/s00441-014-1866-0
